Compound: Dammarane
KEGG compound C22609

[Properties]
Formula: C30H54
Exact mass: 414.4226
Mol weight: 414.75

[Cross-references]
PubChem: 497619968
